Molecular pathways in viral hepatitis-associated liver carcinogenesis: An update
Molecular pathways in viral hepatitis-associated liver carcinogenesis: An update. Gulsum Ozlem Elpek. World J Clin Cases. 2021 Jul 6;9(19):4890-4917. PMC8283590, F1

A schematic overview shows the impacts of hepatitis B virus and hepatitis C virus proteins in the Wnt signaling pathway. In an inactive state, cytoplasmic β-Catenin interacts with a multiprotein degradation complex comprised of CK1a, APC, GSK3β, and Axin, and following phosphorylation, is targeted for proteasome-dependent degradation. On binding Wnt ligands to FZD and LRP5/6 receptors, the scaffolding protein DVL is recruited to the membrane and phosphorylates GSK3β leading to the disassembly of the β-Catenin destruction complex. This event results in the rescue of β-Catenin from proteasomal degradation leading to its accumulation in the cytoplasm and eventually allowing its translocation to the nucleus. Consequently, β-Catenin activates the transcription of target genes through interaction with TCF and LEF family members. Wnt signaling is regulated by secreted proteins, including SFRPs and DKKs, which inhibit Wnt signaling by binding to FZD and LRP5/6 receptors, respectively. Independent of its transcriptional activity, β-Catenin, forming a complex with E-cadherin, also facilitates cellular junctions between cells. The disintegration of E-cadherin production causes the dissociation of the complex and subsequent internalization of β-Catenin, ending with activation of its target genes. Hepatitis B virus and hepatitis C virus proteins deregulate the expression of various components of the Wnt/β-Catenin pathway and contribute to tumor development and behavior. APC: Adenomatous polyposis coli; CK1: Casein kinase 1a; DKK: Dickkopf family of proteins; DVL: Disheveled segment polarity protein; FZD: Frizzled family of the receptor; GSK3b: Glycogen synthase kinase–3b; LEF: Lymphoid enhancing factor; Lrp5/6: LDL receptor-related protein 5/6; SFRPs: Secreted frizzled-related protein; TCF: DNA-bound T-cell factor; ⊥: Inhibition.

Text mining of the figure suggests these Homo sapiens genes: GSK3B, APC, LRP5, LRP6, CDH1
Text mining of the figure suggests these Mus musculus genes: Gsk3b, Apc, Lrp5, Lrp6, Cdh1
